Curated chemical-gene interactions, Comparative Toxicogenomics Database
Organism: Rattus norvegicus

The compound results in increased expression of mRNA:
- Cyp1a1 (PMID 23639521)

Interactions in context:
- the compound inhibits the reaction [Benzo(a)pyrene results in increased expression of CYP1A1 mRNA] (PMID 23639521)

Compound: 7H-dibenzo(c,g)carbazole (MeSH C013478)
